Organism: Arabidopsis thaliana
Cofactors: Fe2+, Zinc (II) ion
EC: 3.1.3.2

Reactions catalysed:
Water + Phosphate monoester => Ethanol + Phosphate

Enzyme or complex: acid phosphatase (Purple acid phosphatase 3, PAP3, UniProt Q8H129)